Pathway figure: Main molecular pathways involved in cardiac dysfunction in various pathological conditions
Paper: The Pivotal Role of Plant Derivatives and Eicosanoid Signaling Modulation in Counteracting Cardiomiopathy. Sara Ussia, et al. Int J Mol Sci. 2026 Jun;27(11). PMC13257343, F2
Candidate Homo sapiens genes, from OCR of the figure and alias matching: PTGDS, HPGDS, PTGDR2, PTGER3, PTGER4, PLN, ATP8A2, SOD1, SOD2, SOD3, CXCL10, CXCL11, CXCL12, CXCL13, CXCL14, CXCL9, PF4, CXCL1, CXCL2, CXCL3, CXCL5, CXCL6, CXCL8, PPBP

Caption: Schematic representation of the main molecular pathways involved in cardiac dysfunction in various pathological conditions. In the presence of anoxia and treatment with doxorubicin, marked activation of the PGD2/CRTH2 axis is observed in cardiomyocytes, resulting in oxidative stress accumulation and apoptosis induction. In inflammation and HF models, the increased expression of PGE2 and its interaction with EP3 and EP4 receptors determine different responses: both EP3 inhibition and EP4 activation could promote PLN protein phosphorylation, improving intracellular calcium regulation and reducing left ventricular inflammation, thus contributing to improved contractile function. On the contrary, both EP3 up-regulation and EP4 down-regulation could promote ATP-dependent pathway inhibition, determining ROS production and the reduction of scavenger enzymes; this, in turn, could induce chemokines overexpression and activation. In essential hypertension, increased systemic biosynthesis of TxA2 is associated with oxidative stress, increased blood pressure, and cardiac fibrosis development. A selective reduction in TXA2 synthesis, achieved by administering low-dose aspirin, can limit the increase in blood pressure, thus preventing the early onset of cardiac fibrosis. Abbreviations: PGD2: Prostaglandin D2; CRTH2: Chemoattractant Receptor-Homologous molecule expressed on Th2 cells; MI: myocardial infarction; PGE2: Prostaglandin E2; EP3: Prostaglandin E receptor 3; EP4: Prostaglandin E receptor 4; TxA2: Thromboxane A2; ATP: Adenosine Triphosphate; PLN: Phospholamban; SOD: Superoxide Dismutase. ROS: Reactive Oxygen Species. ↑: increase; ↓: decrease
